Text mining of the figure suggests these Homo sapiens genes: COL1A1, NLRP3, GSDMD, TLR4, MYD88

Caption: TLR4/MyD88 relays damage signals to macrophage/microglia to promote the phosphorylation of STAT1 and upregulate lncRNA-F630028O10Rik. The latter acts as the sponge for miR-1231-5p to upregulate Col1a1, leading to increased pyroptosis via the PI3K/AKT signaling pathway.
Paper: TLR4 promotes microglial pyroptosis via lncRNA-F630028O10Rik by activating PI3K/AKT pathway after spinal cord injury. Shun Xu, et al. Cell Death Dis. 2020 Aug;11(8):693. PMC7443136, F8
Pathway figure: TLR4 promotes microglial pyroptosis via lncRNA-F630028O10Rik by activating PI3K/AKT pathway after spinal cord injury
